# betaine reductase
EC 1.21.4.4
Class: Oxidoreductases > Catalysing the reaction X-H + Y-H = X-Y > With a disulfide as acceptor
Systematic name: acetyl-phosphate trimethylamine:thioredoxin disulfide oxidoreductase (betaine-forming)
Also called: acetyl-phosphate trimethylamine:thioredoxin disulfide oxidoreductase (N,N,N-trimethylglycine-forming)

## Reaction
acetyl phosphate + trimethylamine + thioredoxin disulfide + H2O = betaine + phosphate + thioredoxin

## Reactions in KEGG
Acetyl phosphate + Trimethylamine + Thioredoxin disulfide + H2O <=> Betaine + Orthophosphate + Thioredoxin (R07228)

## Substrates
acetyl phosphate; trimethylamine; thioredoxin disulfide; H2O

## Products
betaine; phosphate; thioredoxin

## Comment
The reaction is observed only in the direction of betaine reduction. The enzyme from Eubacterium acidaminophilum consists of subunits A, B and C. Subunit B contains selenocysteine and a pyruvoyl group, and is responsible for betaine binding and trimethylamine release. Subunit A, which also contains selenocysteine, is reduced by thioredoxin, and is needed to convert the carboxymethyl group into a ketene equivalent, in turn used by subunit C to produce acetyl phosphate. Only subunit B distinguishes this enzyme from EC 1.21.4.2 (glycine reductase) and EC 1.21.4.3 (sarcosine reductase).

## Orthologs
betaine reductase complex component B subunit beta (grdH, K21579)
glycine/sarcosine/betaine reductase complex component A (grdA, K10670)
betaine reductase complex component B subunit alpha (grdI, K21578)
glycine/sarcosine/betaine reductase complex component C subunit alpha (grdD, K21576)
glycine/sarcosine/betaine reductase complex component C subunit beta (grdC, K21577)

## History
EC 1.21.4.4 created 2003, modified 2010

## References
Wagner M et al. Substrate-specific selenoprotein B of glycine reductase from Eubacterium acidaminophilum. Biochemical and molecular analysis. Eur J Biochem 260:38-49 (1999) PMID:10091582
Bednarski B et al. In vitro processing of the proproteins GrdE of protein B of glycine reductase and PrdA of D-proline reductase from Clostridium sticklandii: formation of a pyruvoyl group from a cysteine residue. Eur J Biochem 268:3538-44 (2001) PMID:11422384
